Curated chemical-gene interactions, Comparative Toxicogenomics Database
Organism: Homo sapiens

Interactions in context:
- the compound affects the reaction [Adenosine analog binds to and affects the activity of ADORA1 protein] (PMID 20571079)
- the compound affects the reaction [Adenosine analog binds to and affects the activity of ADORA3 protein] (PMID 20571079)

Compound: VUF 5455 (MeSH C438612)
